Major downstream signaling pathways in GISTs
The Use of Molecular Subtypes for Precision Therapy of Recurrent and Metastatic Gastrointestinal Stromal Tumor. Peng Liu, et al. Onco Targets Ther. 2020;13:2433-2447. PMC7102917, F2

(A) Major downstream signaling pathways in GISTs. Mutations in KIT/PDGFRA cause receptors to homodimerize on the cell surface and activate the tyrosine kinase domain which phosphorylates the tyrosine residue by transfer phosphate (P), activates the downstream signal pathway and then promotes the occurrence and development of GIST. (B) Tyrosine kinase inhibitor (TKI) blocks phosphorylation of downstream pathways and inhibits the progression of GIST by competitively binding KIT/PDGFRA with ATP.Abbreviations: PI3K, phosphoinositide 3-kinase; AKT, protein kinase B; mTOR, mammalian target of rapamycin; RAF, RAF proto-oncogene serine/threonine-protein kinase; MEK, mitogen-activated protein kinase; MAPK, mitogen-activated protein kinase; JAK2, Janus kinase 2; STAT3, signal transducer and activator of transcription 3.

Text mining of the figure suggests these Homo sapiens genes: PDGFRA, KIT, JAK2, MTOR, STAT3
